ctdsp2 (ZFIN:ZDB-GENE-030131-184)
Organism: Danio rerio
Type: Gene Ontology causal activity model

Annotated activities:
- ctdsp2 acts causally upstream of or within neuron differentiation [genetic interaction: PMID 22215807]
Other statements:
- ctdsp2 has no recorded location [no data found: GO_REF:0000015]